Clindamycin palmitate
KEGG compound C21594

## Properties
  Formula: C34H63ClN2O6S
  Exact mass: 662.4095
  Mol weight: 663.39

## Classification
  Glycosides > S-glycosides
  Prodrugs [br08324.html]

## Cross-references
  CAS: 36688-78-5
  PubChem: 340125653
